Complex: IL6ST-PRKCD-STAT3 complex
Species: Homo sapiens
Database: CORUM
Description: PKCdelta is recruited to the receptor gp130 via Stat3, which not only stabilizes the Stat3 and gp130 receptor interaction, but may also phosphorylate gp130.
Functions: regulation of interleukin-6-mediated signaling pathway
Purification: coimmunoprecipitation
Reference: PMID 12361954

Subunits (3):
- IL6ST (interleukin 6 cytokine family signal transducer): Interleukin-6 receptor subunit beta
- PRKCD (protein kinase C delta): Protein kinase C delta type
- STAT3 (signal transducer and activator of transcription 3): Signal transducer and activator of transcription 3
